OptFlux repository model iOD907: Metabolism of xenobiotics by cytochrome P450 and Spontaneous
Organism: Kluyveromyces lactis NRRL Y-1140
4 reactions.

1. R07012 C3 ((1S,2R)-Naphthalene1,2-oxide<=>2-Naphthol)
   C14787_(1S,2R)-Naphthalene 1,2-oxide_C10H8O <=> C11713 2-Naphthol  (cytoplasmic)
   KEGG R07012

2. R07011 C3 ((1R,2S)-Naphthalene1,2-oxide<=>2-Naphthol)
   C14786_(1R,2S)-Naphthalene 1,2-oxide_C10H8O <=> C11713 2-Naphthol  (cytoplasmic)
   KEGG R07011

3. R07009 C3 ((1R,2S)-Naphthalene1,2-oxide<=>1-Naphthol)
   C14786_(1R,2S)-Naphthalene 1,2-oxide_C10H8O <=> C11714 1-Naphthol  (cytoplasmic)
   KEGG R07009

4. R07010 C3 ((1S,2R)-Naphthalene1,2-oxide<=>1-Naphthol)
   C14787_(1S,2R)-Naphthalene 1,2-oxide_C10H8O <=> C11714 1-Naphthol  (cytoplasmic)
   KEGG R07010